Ammonium Sulfate
Gallus gallus, Comparative Toxicogenomics Database, MeSH D000645

Interactions in context:
- Ammonium Sulfate affects the reaction [6-hydroxy-5-((p- sulfophenyl)azo)-2-naphthalenesulfonic acid disodium salt affects the folding of and affects the polymerization of LYZ protein] (PMID 36058397)

Effects on cell and tissue processes:
- Ammonium Sulfate affects the reaction [6-hydroxy-5-((p- sulfophenyl)azo)-2-naphthalenesulfonic acid disodium salt results in increased amyloid fibril formation] (PMID 36058397)
